ighm (ZFIN:ZDB-GENE-030925-46)
GO-CAM causal activity model. Organism: Danio rerio.

Annotated activities:
- ighm acts causally upstream of or within response to lipopolysaccharide [PMID 25725401]